Relations of Homo sapiens SAMD12-AS1 in Comparative Toxicogenomics Database, through Pathway Commons

SAMD12-AS1 is affected by benzo[a]pyrene [PMID 30157460]; propanal [PMID 26079696].